MNXR206490: reaction in the MetaNetX namespace

Reaction: cis,cis-2-amino-3-(3-oxoprop-1-enyl)but-2-enedioate (MNXM1560578) = H(+) (MNXM1) + quinolinate (MNXM555) + H2O (WATER)
Mass and charge balanced.
Compounds:
- cis,cis-2-amino-3-(3-oxoprop-1-enyl)but-2-enedioate (MNXM1560578; vmhM:cmusa), C7H6NO5, charge -1, SMILES N/C(C(=O)O)=C(/C=C/C=O)C(=O)[O-]
- H(+) (MNXM1; mnx:PROTON), H, charge 1, SMILES [H+]
- quinolinate (MNXM555; chebi:29959), C7H3NO4, charge -2, SMILES O=C([O-])C1=CC=CN=C1C(=O)[O-]
- H2O (WATER; mnx:WATER), H2O, charge 0, SMILES [H]O[H]

The same reaction in each source database:
- VMH QUILSYN: cis,cis-2-amino-3-(3-oxoprop-1-enyl)but-2-enedioate => Water + h + quinolinate(2-)
